CELF1
Organism: Homo sapiens
Identifier: Q92879
Protein name: CUGBP Elav-like family member 1

Regulation collected from pathway and interaction resources:
- PRKCA (Protein kinase C alpha type) acts on CELF1 [PhosphoSite; PMID 18570922, 24151077, 24376746]
- CDK4 (Cyclin-dependent kinase 4) activates CELF1 [PhosphoSite, REACH, SIGNOR, iPTMnet; PMID 16931514, 20885816]
- CDK6 (Cyclin-dependent kinase 6) acts on CELF1 [PhosphoSite, iPTMnet; PMID 31383751]
- DMPK (Myotonin-protein kinase) acts on CELF1 [HPRD, PhosphoPoint; PMID 9371827]
- Signalling regulators without a cited paper, each acts on CELF1: AKT1 [PhosphoSite, iPTMnet]
- AR (Androgen receptor) regulates transcription of CELF1 [HTRIdb; PMID 20610535]
- MYOG (Myogenin) induces transcription of CELF1 [ExTRI, GOA; PMID 17531403]
- Transcription factors without a cited paper, each regulates transcription of CELF1: E2F1 [PAZAR, ReMap, RegNetwork, TRED, DoRothEA confidence A]; E2F2 [JASPAR, RegNetwork, TRED, DoRothEA confidence C]
- hsa-miR-503 targets the mRNA of CELF1 [ncRDeathDB; PMID 22072795]
- hsa-miR-503-3p targets the mRNA of CELF1 [ncRDeathDB; PMID 22072795]
- Phosphorylation at Ser28 by PRKCA [PhosphoSite]; AKT1 [PhosphoSite]
- Phosphorylation at Ser52 by PRKCA [PhosphoSite]
- Phosphorylation at Ser55 by AKT1 [PhosphoSite]
- Phosphorylation at Thr173 by PRKCA [PhosphoSite]
- Phosphorylation at Ser178 by PRKCA [PhosphoSite]
- Phosphorylation at Ser179 by PRKCA [PhosphoSite]
- Phosphorylation at Ser241 by PRKCA [PhosphoSite]
- Phosphorylation at Ser300 by PRKCA [PhosphoSite]
- Phosphorylation at Ser302 by CDK4 [PhosphoSite, REACH, SIGNOR; PMID 16931514, 20885816]; CDK6 [PhosphoSite]; PRKCA [PhosphoSite]
- Phosphorylation at Ser328 by CDK4 [PhosphoSite]; CDK6 [PhosphoSite]
- Binding partners, no direction known: CELF1 [HINT, HPRD; PMID 20947024, 8948631]; FUBP1 [HPRD, SPIKE; PMID 16169070]; PPBP [HPRD, SPIKE; PMID 16169070]; TOM1L1 [HPRD, SPIKE; PMID 16169070]

Intercellular roles and location: intracellular